Pathway: IMP biosynthesis via de novo pathway
Organism: Trichlorobacter lovleyi (strain ATCC BAA-1151 / DSM 17278 / SZ) (Geobacter lovleyi)

Class: Purine metabolism

Sub-pathway: 5-amino-1-(5-phospho-D-ribosyl)imidazole from N(2)-formyl-N(1)-(5-phospho-D-ribosyl)glycinamide
Step 2 of 2: Phosphoribosylformylglycinamidine cyclo-ligase, gene purM (Glov_2106), UniProt B3E3K3, EC 6.3.3.1
  2-formamido-N(1)-(5-O-phospho-beta-D-ribosyl)acetamidine + ATP = 5-amino-1-(5-phospho-beta-D-ribosyl)imidazole + ADP + phosphate + H(+) [RHEA:23032]
  Location: Cytoplasm
  Evidence for the pathway: by sequence model

Sub-pathway: 5-amino-1-(5-phospho-D-ribosyl)imidazole-4-carboxamide from 5-amino-1-(5-phospho-D-ribosyl)imidazole-4-carboxylate
Step 1 of 2: Phosphoribosylaminoimidazole-succinocarboxamide synthase, gene purC (Glov_3047), UniProt B3E940, EC 6.3.2.6
  5-amino-1-(5-phospho-D-ribosyl)imidazole-4-carboxylate + L-aspartate + ATP = (2S)-2-[5-amino-1-(5-phospho-beta-D-ribosyl)imidazole-4-carboxamido]succinate + ADP + phosphate + 2 H(+) [RHEA:22628]
  Evidence for the pathway: by sequence model

Sub-pathway: 5-formamido-1-(5-phospho-D-ribosyl)imidazole-4-carboxamide from 5-amino-1-(5-phospho-D-ribosyl)imidazole-4-carboxamide (10-formyl THF route)
Step 1 of 1: Bifunctional purine biosynthesis protein PurH, gene purH (Glov_2760), UniProt B3E7F6, EC 2.1.2.3, 3.5.4.10
  (6R)-10-formyltetrahydrofolate + 5-amino-1-(5-phospho-beta-D-ribosyl)imidazole-4-carboxamide = 5-formamido-1-(5-phospho-D-ribosyl)imidazole-4-carboxamide + (6S)-5,6,7,8-tetrahydrofolate [RHEA:22192]
  IMP + H2O = 5-formamido-1-(5-phospho-D-ribosyl)imidazole-4-carboxamide [RHEA:18445]
  Evidence for the pathway: by sequence model

Sub-pathway: IMP from 5-formamido-1-(5-phospho-D-ribosyl)imidazole-4-carboxamide
Step 1 of 1: Bifunctional purine biosynthesis protein PurH, gene purH (Glov_2760), UniProt B3E7F6, EC 2.1.2.3, 3.5.4.10
  (6R)-10-formyltetrahydrofolate + 5-amino-1-(5-phospho-beta-D-ribosyl)imidazole-4-carboxamide = 5-formamido-1-(5-phospho-D-ribosyl)imidazole-4-carboxamide + (6S)-5,6,7,8-tetrahydrofolate [RHEA:22192]
  IMP + H2O = 5-formamido-1-(5-phospho-D-ribosyl)imidazole-4-carboxamide [RHEA:18445]
  Evidence for the pathway: by sequence model
